Signalling family: IL16 signalling
Organism: Mus musculus
Source: CellChatDB v2

Ligand -> receptor pairs (+ joins subunits):
- Il16 -> Cd4 (secreted signaling; KEGG: mmu04060)

Ligand-side genes: Il16 (Pro-interleukin-16)
Receptor genes: Cd4 (T-cell surface glycoprotein CD4)